MiR-30a significantly inhibits cell proliferation
MiR-30a: A Novel Biomarker and Potential Therapeutic Target for Cancer. Lin-hong Jiang, et al. J Oncol. 2018;2018:5167829. PMC6106977, F1

MiR-30a significantly inhibits cell proliferation. Several important signaling pathways are involved in cell proliferation, including Wnt/β-catenin, MTDH/PTEN/Akt, and PI3K signaling pathway. Similarly, miR-30a also regulates directly the target genes, such as Eya2, HP1γ (CBX3), EZH2, IGF1R, RPA1, Notch, IRS2, SOX4, Runx2, DTL, ATF3, MYC, HIF2α, and SEPT7, which are all involved in regulating cell proliferation procedure.

Candidate Homo sapiens genes, from OCR of the figure and alias matching: EZH2, EYA2, RPA1, IRS2, MTDH, PRDM1, UBE3C, PTEN, CTNNB1, CCNB1, SEC23A, IDH1, RUNX2, SOX4, ATF3, DTL, TFDP1, KPNB1
Candidate Mus musculus genes, from OCR of the figure and alias matching: Ezh2, Eya2, Rpa1, Irs2, Mtdh, Prdm1, Ube3c, Pten, Ctnnb1, Ccnb1, di, Myc, Sec23a, Idh1, Runx2, Sox4, Atf3, Dtl, Tfdp1, Kpnb1
